MNXR106330: Utilized transport

Reaction: (8Z,11Z,14Z)-eicosatrienoyl-CoA [side 1] = (8Z,11Z,14Z)-eicosatrienoyl-CoA [side 2]
Mass and charge balanced. Transport between compartments.
Compounds:
- (8Z,11Z,14Z)-eicosatrienoyl-CoA (MNXM1104037; chebi:74264), C41H64N7O17P3S, charge -4, SMILES CCCCC/C=C\C/C=C\C/C=C\CCCCCCC(=O)SCCNC(=O)CCNC(=O)[C@H](O)C(C)(C)COP(=O)([O-])OP(=O)([O-])OC[C@H]1O[C@@H](N2C=NC3=C2N=CN=C3N)[C@H](O)[C@@H]1OP(=O)([O-])[O-]

The same reaction in each source database:
- BiGG r2538 (Utilized transport): Dihomo-gamma-linolenyl coenzyme A [endoplasmic reticulum] = Dihomo-gamma-linolenyl coenzyme A [cytosol]
- VMH r2538: dihomo-gamma-linolenyl coenzyme A [cytosol] => dihomo-gamma-linolenyl coenzyme A [endoplasmic reticulum]
